Regulon: Cobalamin regulon
Organism: Pseudomonas syringae pv. tomato str. DC3000
Source: RegPrecise 3
Regulator type: RNA regulatory element
Size: 19 genes in 4 operons
Method: comparative genomics reconstruction; positions are relative to the first gene's start codon
Biological process: Cobalamin biosynthesis
Effector: Adenosylcobalamin
Regulator family: RF00174
Regulog: Cobalamin - Pseudomonadaceae

Regulated operons:
Operon btuF-btuC-btuD
  Element: TTACCATGCCGGCCG... at -159 (score 123.6)
  btuF (PSPTO3256): Vitamin B12 ABC transporter, B12-binding component BtuF
  btuC (PSPTO3257): Vitamin B12 ABC transporter, permease component BtuC
  btuD (PSPTO3258): Vitamin B12 ABC transporter, ATPase component BtuD
Operon btuR-cbiA-bluB-cbiB-cobD-cbiP-cobU-cobT-cobC-cobS
  Element: CTTCGCGGCTTGTTT... at -304 (score 113.9)
  btuR (PSPTO1708): Cob(I)alamin adenosyltransferase (EC 2.5.1.17)
  cbiA (PSPTO1709): Cobyrinic acid A,C-diamide synthase
  bluB (PSPTO1710): Cobalamin biosynthesis protein BluB @ 5,6-dimethylbenzimidazole synthase, flavin destructase family
  cbiB (PSPTO1711): Adenosylcobinamide-phosphate synthase
  cobD (PSPTO1712): L-threonine 3-O-phosphate decarboxylase (EC 4.1.1.81)
  cbiP (PSPTO1713): Cobyric acid synthase
  cobU (PSPTO1714): Adenosylcobinamide-phosphate guanylyltransferase (EC 2.7.7.62)
  cobT (PSPTO1715): Nicotinate-nucleotide--dimethylbenzimidazole phosphoribosyltransferase (EC 2.4.2.21)
  cobC (PSPTO1716): Alpha-ribazole-5'-phosphate phosphatase (EC 3.1.3.73)
  cobS (PSPTO1717): Cobalamin synthase
Operon cbtB-cbtA
  Element: CTGTGCACCTTGTTT... at -309 (score 110.3)
  cbtB (PSPTO3151): hypothetical protein
  cbtA (PSPTO3152): Predicted cobalt transporter CbtA
Operon PSPTO3150-PSPTO3149-chII-chlD
  Element: CGTAGCCTTGCCGGT... at -339 (score 106.8)
  PSPTO3150: CobW GTPase involved in cobalt insertion for B12 biosynthesis
  PSPTO3149: CobN component of cobalt chelatase involved in B12 biosynthesis
  chII (PSPTO3148): ChlI component of cobalt chelatase involved in B12 biosynthesis
  chlD (PSPTO3147): ChlD component of cobalt chelatase involved in B12 biosynthesis
